Organism: Bos taurus
Type: enzyme
EC: 6.3.4.21
General function: Coenzyme transport and metabolism
Specific function: Catalyzes the first step in the biosynthesis of NAD from nicotinic acid, the ATP-dependent synthesis of beta-nicotinate D-ribonucleotide from nicotinate and 5-phospho-D-ribose 1-phosphate. Helps prevent cellular oxidative stress via its role in NAD biosynthesis.

Pathways
Cofactor biosynthesis; NAD(+) biosynthesis; Nicotinate D-ribonucleotide from nicotinate: step 1/1

Associated metabolites
Pyrophosphate; Phosphoribosyl pyrophosphate; Nicotinic acid mononucleotide

Protein: Nicotinate phosphoribosyltransferase (gene NAPRT1, UniProt A5PK51, BMDBP00635)